BLST pathway
Intestinal basolateral lipid substrate transport is linked to chylomicron secretion and is regulated by apoC-III. Diana Li, et al. J Lipid Res. 2019 Sep;60(9):1503-1515. PMC6718441, F9

Schematic diagram of the BLST pathway. A: Normal dietary lipid absorption where the majority of dietary lipid enters the chylomicron synthesis and secretion pathway, which is maintained by BLST providing TAG for mitochondrial FAO. B: Dietary lipid and CLD TAG are used for mitochondrial FAO when BLST is inhibited by excess apoC-III.
